Enzyme class EC 1.17.4.-: Oxidoreductases > Acting on CH or CH2 groups > With a disulfide as acceptor

Members:

- EC 1.17.4.1: ribonucleoside-diphosphate reductase. a 2'-deoxyribonucleoside 5'-diphosphate + [thioredoxin]-disulfide + H2O = a ribonucleoside 5'-diphosphate + [thioredoxin]-dithiol
- EC 1.17.4.2: ribonucleoside-triphosphate reductase (thioredoxin). a 2'-deoxyribonucleoside 5'-triphosphate + [thioredoxin]-disulfide + H2O = a ribonucleoside 5'-triphosphate + [thioredoxin]-dithiol
- EC 1.17.4.3: Transferred entry: 1.17.7.1 ((E)-4-hydroxy-3-methylbut-2-enyl-diphosphate synthase (ferredoxin))
- EC 1.17.4.4: vitamin-K-epoxide reductase (warfarin-sensitive). (1) phylloquinone + [protein]-disulfide + H2O = 2,3-epoxyphylloquinone + [protein]-dithiol. (2) phylloquinol + [protein]-disulfide = phylloquinone + [protein]-dithiol
- EC 1.17.4.5: vitamin-K-epoxide reductase (warfarin-insensitive). 3-hydroxy-2-methyl-3-phytyl-2,3-dihydro-1,4-naphthoquinone + oxidized dithiothreitol = 1,4-dithiothreitol + 2,3-epoxyphylloquinone
